MNXR156259: CDP-ethanolamine: diacylglycerol ethanolamine phosphotransferase (18:1(9Z)/18:2(9Z,12Z))

Reaction: 1,2-Diacyl-sn-glycerol(18:1(9Z)/18:2(9Z,12Z)) + CDP-ethanolamine = Phosphatidylethanolamine(18:1(9Z)/18:2(9Z,12Z)) + CMP
Not balanced or not checked.
Compounds:
- 1,2-Diacyl-sn-glycerol(18:1(9Z)/18:2(9Z,12Z)) (MNXM1091545; biggM:12dgr1819Z182n6)
- CDP-ethanolamine (MNXM1103456; chebi:57876), C11H19N4O11P2, charge -1, SMILES NC1=NC(=O)N([C@@H]2O[C@H](COP(=O)([O-])OP(=O)([O-])OCC[NH3+])[C@@H](O)[C@H]2O)C=C1
- Phosphatidylethanolamine(18:1(9Z)/18:2(9Z,12Z)) (MNXM1093879; biggM:pe1819Z182n6)
- CMP (MNXM1103302; chebi:60377), C9H12N3O8P, charge -2, SMILES NC1=NC(=O)N([C@@H]2O[C@H](COP(=O)([O-])[O-])[C@@H](O)[C@H]2O)C=C1

The same reaction in each source database:
- BiGG ETHAPT_OLE_LNA_c (CDP-ethanolamine: diacylglycerol ethanolamine phosphotransferase (18:1(9Z)/18:2(9Z,12Z))): CMP C9H12N3O8P + H+ + Phosphatidylethanolamine(18:1(9Z)/18:2(9Z,12Z)) = CDPethanolamine C11H19N4O11P2 + 1,2-Diacyl-sn-glycerol(18:1(9Z)/18:2(9Z,12Z))
